Increase, proinflammatory mediators (TNFalpha)
Key event 1579, AOP-Wiki

Level of organisation: Molecular
Upstream events: Activation, Tissue resident cells (Kuppfer cells)

Part of:
- IKK complex inhibition leading to liver injury (AOP 278, as key event)